NSG1, Nsg1p (Saccharomyces cerevisiae S288c)

Lipid-related gene in the LIPID MAPS Proteome Database (LMP007080). Gene ID 856535. UniProt P38837.

Synonyms: -
Alternate names: Nsg1p
Function: Stabilizes the HMG-CoA reductase HMG2 by preventing its HRD1-dependent degradation. Binds directly to the sterol-sensing domain (SSD)-containing transmembrane region of HMG2, promoting its folding to protect it from degradation. {ECO:0000269 PubMed:16270032}.
Similarity: To yeast YNL156c. {ECO:0000305}.
Subcellular Location: Endoplasmic reticulum membrane {ECO:0000269 PubMed:16270032}; Multi-pass membrane protein {ECO:0000269 PubMed:16270032}.
GO function: unfolded protein binding (IMP)
GO process: sterol biosynthetic process (IMP)
GO component: cytosol (IDA); endoplasmic reticulum (IDA); integral component of membrane (IEA); nucleus (IDA)
Domains: Insulin-induced protein family